n-THgtg2 (MGI:MGI:4413892)
Organism: Mus musculus
Type: Gene Ontology causal activity model

Annotated activities:
- n-THgtg2 acts causally upstream of or within translational elongation [author statement supported by traceable reference: PMID 6290993]
- n-THgtg2 has triplet codon-amino acid adaptor activity [sequence similarity: PMID 6290993]
Other statements:
- n-THgtg2 has no recorded location [no data found: GO_REF:0000015]